MNXR102111: Undecaprenyl diphosphate galactose-rhamnose-mannose-abequose-acetyl Exchange

Reaction: Undecaprenyl diphosphate galactose-rhamnose-mannose-abequose-acetyl (MNXM146456) [side 1] = Undecaprenyl diphosphate galactose-rhamnose-mannose-abequose-acetyl (MNXM146456) [side 2]
Mass and charge balanced. Transport between compartments.
Compounds:
- Undecaprenyl diphosphate galactose-rhamnose-mannose-abequose-acetyl (MNXM146456; biggM:udcpo5)

The same reaction in each source database:
- BiGG EX_udcpo5_e (Undecaprenyl diphosphate galactose-rhamnose-mannose-abequose-acetyl Exchange): Undecaprenyl diphosphate galactose-rhamnose-mannose-abequose-acetyl [model boundary] = Undecaprenyl diphosphate galactose-rhamnose-mannose-abequose-acetyl [extracellular]
- BiGG OAO5t3ex (O-antigen unit (O5) translocase): Undecaprenyl diphosphate galactose-rhamnose-mannose-abequose-acetyl [extracellular] = Undecaprenyl diphosphate galactose-rhamnose-mannose-abequose-acetyl [periplasm]
